A lipid-related gene of Danio rerio (LIPID MAPS Proteome Database).

GO function: cholesterol transporter activity (IEA); lipid binding (IEA)
GO process: reverse cholesterol transport (IEA)
GO component: high-density lipoprotein particle (IEA)
Domains: Bactericidal permeability-increasing protein, alpha/beta domain; Cholesteryl ester transfer; Lipid-binding serum glycoprotein, C-terminal; Lipid-binding serum glycoprotein, N-terminal

This is cetp, cholesteryl ester transfer protein, plasma (Danio rerio).